Schematic descriptions of the specifications of the R7 and R1/6 photoreceptors(A-D) The recruitment of the R1/6/7 precursors and signals the signals that specify them
Roles Played by Enhancer of Split Transcription Factors in Drosophila R7 Photoreceptor Specification. Ronald A. Arias, et al. Dev Biol. 2025 Oct;526(NA). PMC12268855, F1

Schematic descriptions of the specifications of the R7 and R1/6 photoreceptors(A-D) The recruitment of the R1/6/7 precursors and signals the signals that specify them. (A) The precluster is made from the presumptive R2,3,4,5,8 photoreceptors. R2/5 release Spitz, the DER ligand, and R8 expresses the Sev ligand Boss on its membrane. (B) Three naïve cells (white) are recruited to the R2/8/5 face of the precluster. R1/6 contact the Spitz-expressing R2/5 which activates their DER. The middle cell (R7) does not immediately receive Spitz. (C) The activation of DER specifies R1/6 types (green) while the R7 precursor waits. (D) R1/6 express Dl which activates N in R7 and provides Sev which is activated by Boss on R8. When Spitz reaches it, N, DER and Sev are active in the R7 precursor and collectively specify R7’s fate. (E) The naïve cells express DER and N on their membranes, and Yan inhibits phyl transcription, resulting in TTK persistence, and the non-photoreceptor fate. (F) In R1/6 precursors, the DER pathway inactivates Yan and promotes Pntp2, resulting in phyl, transcription and Ttk removal. The R1/6 precursors also express Svp which represses the R7 fate. It is unclear what promotes Svp expression. (G) N activity promotes (1) yan transcription increasing Yan protein levels that titrate MAPK’s efforts to inactivate it; phyl levels are not raised, Ttk persists and opposes photoreceptor specification. (H) N activity promotes (2) sev transcription which supplies the Sev RTK to the cell. Sev hyperactivates MAPK, overcoming the Yan opposition; Ttk is removed and photoreceptor specification occurs. (I) N activity prevents (3) Svp expression and the R7 fate-block. (J) N activates E(spl) transcriptions which repress the expression of the phyl and svp genes

Candidate Drosophila melanogaster genes, from OCR of the figure and alias matching: spi, boss, der, phyl, ttk, svp, sev
